Organism: Bacillus subtilis (strain 168)

Sub-pathway: UDP-alpha-D-glucuronate from UDP-alpha-D-glucose
Step 1 of 1: UDP-glucose 6-dehydrogenase TuaD, gene tuaD (BSU35580), UniProt O32271, EC 1.1.1.22
  UDP-alpha-D-glucose + 2 NAD(+) + H2O = UDP-alpha-D-glucuronate + 2 NADH + 3 H(+) [RHEA:23596]
  Regulation: Activated by phosphorylation; inhibited by dephosphorylation.
  Location: Cytoplasm
Step 1 of 1: Putative UDP-glucose 6-dehydrogenase YtcA, gene ytcA (BSU30860), UniProt O34862, EC 1.1.1.22
  UDP-alpha-D-glucose + 2 NAD(+) + H2O = UDP-alpha-D-glucuronate + 2 NADH + 3 H(+) [RHEA:23596]
Step 1 of 1: UDP-glucose 6-dehydrogenase YwqF, gene ywqF (BSU36230), UniProt P96718, EC 1.1.1.22
  UDP-alpha-D-glucose + 2 NAD(+) + H2O = UDP-alpha-D-glucuronate + 2 NADH + 3 H(+) [RHEA:23596]
  Regulation: Competitively inhibited by UDP-glucose. Activated by phosphorylation, which may increase affinity for NAD(+); inhibited by dephosphorylation.
  Location: Cytoplasm
  Function: Catalyzes the conversion of UDP-glucose into UDP-glucuronate, one of the precursors of teichuronic acid.

Pathway: UDP-alpha-D-glucuronate biosynthesis (nucleotide-sugar biosynthesis) in Bacillus subtilis (strain 168).
